DNA mismatch repair protein MutL (mutL, b4170, UniProt P23367)

Organism: Escherichia coli K-12 MG1655
General function: regulation of DNA recombination
Specific function: This protein is involved in the repair of mismatches in DNA. It is required for dam-dependent methyl-directed DNA mismatch repair. May act as a "molecular matchmaker", a protein that promotes the formation of a stable complex between two or more DNA-binding proteins in an ATP-dependent manner without itself being part of the final effector complex. The ATPase activity of MutL is stimulated by DNA.

Gene Ontology
Function: ATP binding; ATPase activity; DNA binding; identical protein binding; mismatch repair; mismatch repair complex; mismatched DNA binding; regulation of DNA recombination; single-stranded DNA binding